Organism: Homo sapiens

Regulation collected from pathway and interaction resources:
SELENOF (Selenoprotein F) activates [this gene product] [SIGNOR; PMID 24415556]

Intercellular roles and location: intracellular

Target: UGGT2
Identifier: Q9NYU1
Protein name: UDP-glucose:glycoprotein glucosyltransferase 2